Relations between molecules in a Homo sapiens pathway from Biofactoid.
Pathway Commons derived these pairs by rule from the database's reactions. Any PMIDs belong to those reactions, and may not test the pair.

- CREB3L3 controls expression of CLDN2.

Genes (2): CLDN2, CREB3L3

Pathway: Akkermansia muciniphila and its membrane protein ameliorates intestinal inflammatory stress and promotes epithelial wound healing via CREBH and miR-143/145.